Target: PSMD1
Organism: Homo sapiens
Identifier: Q99460
Protein name: 26S proteasome non-ATPase regulatory subunit 1

Regulation collected from pathway and interaction resources:
1. MAPK14 (Mitogen-activated protein kinase 14) acts on PSMD1 [NetworKIN, iPTMnet; PMID 17570479]
2. Signalling regulators without a cited paper, each inhibits PSMD1: SNCA, VTN [Wang]
3. AR (Androgen receptor) regulates transcription of PSMD1 [HTRIdb; PMID 20610535]
4. ESR1 (Estrogen receptor) regulates transcription of PSMD1 [HTRIdb; PMID 18414489]
5. FOXP3 (Forkhead box protein P3) regulates transcription of PSMD1 [HTRIdb; PMID 20554955]
6. STAT1 (Signal transducer and activator of transcription 1-alpha/beta) regulates transcription of PSMD1 [ARACNe-GTEx, JASPAR, PAZAR, DoRothEA confidence B; PMID 17558387]
7. Small molecules without a cited paper, each acts on PSMD1: 11556711, 25183872, 387447 [CancerDrugsDB]
8. Phosphorylation at Thr273 by MAPK14 [KEA, PhosphoSite; PMID 17570479]
9. Binding partners, no direction known: ADRM1 [BioGRID, HINT, HPRD, IntAct, SPIKE, Wang; PMID 31064842, 32160516, 16501559, 16906146, 16990800, 18497817, 18497827, 28442575, 28598414, 32857986, 33961781, 16713569]; APC [SPIKE; PMID 20936779]; HSPB1 [Lit-BM-17, Wang; PMID 25277244]; PAAF1 [HINT, SPIKE, Wang; PMID 17353931, 35271311, 17145710]; PSMA1 [Macrophage, Wang; PMID 15653075, 9620878, 9741626]; PSMA2 [HINT, Macrophage, Wang; PMID 33961781, 35271311, 15653075, 9620878, 9741626]; PSMA3 [HINT, Macrophage, Wang; PMID 22079093, 35271311, 15653075, 9620878, 9741626]; PSMA4 [Macrophage, Wang; PMID 15653075, 9620878, 9741626]; PSMA5 [Macrophage, Wang; PMID 15653075, 9620878, 9741626]; PSMA6 [Macrophage, Wang; PMID 15653075, 9620878, 9741626]; PSMA7 [Macrophage, Wang; PMID 15653075, 9620878, 9741626]; PSMB1 [Macrophage, Wang; PMID 9620878, 9741626]; PSMB10 [Macrophage, Wang; PMID 15653075]; PSMB2 [HINT, Macrophage, Wang; PMID 35271311, 35858375, 9620878, 9741626]; PSMB3 [HINT, Macrophage, Wang; PMID 33961781, 35271311, 15653075, 9620878, 9741626]; PSMB4 [Macrophage, Wang; PMID 15653075, 9620878, 9741626]; PSMB5 [Macrophage, Wang; PMID 9620878, 9741626]; PSMB6 [Macrophage, Wang; PMID 15653075, 9620878, 9741626]; PSMB7 [HINT, Macrophage, Wang; PMID 20723761, 35271311, 15653075, 9620878, 9741626]; PSMB8 [Macrophage, Wang; PMID 15653075, 9620878, 9741626]; PSMB9 [Macrophage, Wang; PMID 15653075]; PSMC1 [HINT, Macrophage, Wang; PMID 19490896, 26496610, 28292943, 30479383, 33961781, 35271311, 35477760, 9476896]; PSMC2 [HINT, Macrophage, Wang; PMID 28292943, 33961781, 35271311, 35477760, 9476896]; PSMC3 [HINT, Macrophage, Wang; PMID 33961781, 35271311, 9476896]; PSMC4 [HINT, IntAct, Macrophage, SPIKE, Wang; PMID 17353931, 27428775, 27791164, 28292943, 28541292, 29636472, 30479383, 32783951, 33961781, 35271311, 35477760, 35858375, 9476896, 17145710]; PSMC5 [HINT, Macrophage, Wang; PMID 11361004, 18922472, 19490896, 27428775, 27791164, 28292943, 28541292, 29636472, 30479383, 32783951, 33961781, 35271311, 35477760, 35858375, 9476896]; PSMC6 [HINT, Macrophage, Wang; PMID 19490896, 35271311, 9476896]; PSMD10 [HINT, IntAct, SPIKE, Wang; PMID 17353931, 19490896, 33961781, 35271311, 17145710]; PSMD11 [HINT, Macrophage, Wang; PMID 27342858, 35271311, 9476896]; PSMD12 [HINT, Wang; PMID 33961781, 35271311]
10. Binding partners, no direction known: PSMD13 [HINT, IntAct, Macrophage, SPIKE, Wang; PMID 17353931, 27791164, 29636472, 33961781, 35271311, 9476896]; PSMD14 [HINT, Wang; PMID 19615732, 26496610, 27342858, 27428775, 27791164, 28292943, 28541292, 29636472, 30479383, 32783951, 35477760, 35858375]; PSMD2 [HINT, Macrophage, Wang; PMID 27342858, 28292943, 30479383, 33961781, 35271311, 35477760, 9476896]; PSMD3 [HINT, Macrophage, Wang; PMID 27342858, 27428775, 27791164, 28292943, 29636472, 30479383, 32783951, 33961781, 35271311, 35477760, 35858375, 9476896]; PSMD4 [HINT, IntAct, Macrophage, SPIKE, Wang; PMID 16990800, 33961781, 35271311, 9476896]; PSMD5 [HINT, Macrophage, Wang; PMID 19490896, 33961781, 9476896]; PSMD6 [HINT, Macrophage, SPIKE, Wang; PMID 17353931, 35271311, 9476896, 17145710]; PSMD7 [HINT, Macrophage, Wang; PMID 19615732, 27342858, 27428775, 27791164, 28292943, 28541292, 29636472, 30479383, 32783951, 33961781, 35271311, 35477760, 35858375, 9476896]; PSMD8 [HINT, Macrophage, Wang; PMID 27342858, 27428775, 27791164, 28292943, 29636472, 30479383, 32783951, 35477760, 35858375, 9476896]; PSMD9 [HINT, Wang; PMID 33961781, 35271311]; RAD23A [DOMINO, SPIKE; PMID 16712842]; RAD23B [DOMINO, SPIKE, Wang; PMID 16712842, 16713569]; SMAD1 [HPRD, SPIKE; PMID 15231748]; TRAF6 [CancerCellMap, HPRD, InnateDB, NetPath, SPIKE, Wang; PMID 14743216, 17145710]; UBQLN1 [SPIKE, Wang; PMID 16713569]; UCHL5 [HINT, Wang; PMID 18922472, 19615732, 33961781, 35271311]

Intercellular roles and location: ecm, intracellular, transmembrane
NetPath pathways: Tumor necrosis factor (TNF) alpha